Olfr1234 (MGI:MGI:3031068)
GO-CAM causal activity model. Organism: Mus musculus.

Annotated activities:
- Or4a15 acts causally upstream of or within sensory perception of smell [sequence alignment: PMID 14611657]
- Or4a15 acts causally upstream of or within G protein-coupled receptor signaling pathway [sequence alignment: PMID 14611657]
- Or4a15 has olfactory receptor activity [sequence alignment: PMID 14611657]
Other statements:
- Or4a15 (located in membrane) [sequence alignment: PMID 14611657]